# Tat-linked quality control protein TatD (tatD, b4483, UniProt P27859)

Organism: Escherichia coli K-12 MG1655
EC: 3.1.11.-, 3.1.13.-
General function: misfolded or incompletely synthesized protein catabolic process
Specific function: Part of the twin-arginine translocation (Tat) system that transports large folded proteins containing a characteristic twin-arginine motif in their signal peptide across membranes. Although TatD is not required for export activity, it is a central component of a quality control system that is linked to the Tat translocation system. May act by degrading wild-type pre-protein molecules that are misfolded. Shows magnesium-dependent DNase activity.

## Gene Ontology
Function: cytoplasm; deoxyribonuclease activity; DNA catabolic process; endodeoxyribonuclease activity, producing 5'-phosphomonoesters; metal ion binding; misfolded or incompletely synthesized protein catabolic process